Methyl yellow (cpd02360) in ModelSEED biochemistry

formula C14H15N3, charge 0, mass 225.0; SMILES CN(C)c1ccc(/N=N/c2ccccc2)cc1; InChIKey JCYPECIVGRXBMO-FOCLMDBBSA-N

Synonyms: 4-(Dimethylamino)azobenzene; 4-(Dimethylamino)phenylazobenzene; 4-(dimethylamino)azobenzene; 4-dimethylaminophenylazobenzene; Dimethyl yellow; N,N-Dimethyl-4-(phenylazo)benzenamine; para-(Dimethylamino)azobenzene

KEGG C03764; MetaCyc 4-DIMETHYLAMINOPHENYLAZOBENZENE

Formed in:
- NADPH + H+ + 4-(Dimethylamino)phenylazoxybenzene => H2O + NADP + Methyl yellow (rxn02995, EC 1.7.1.11)
- NADP + Aniline + p-Amino-N,N-dimethylaniline <=> NADPH + 3 H+ + Methyl yellow (rxn03977, EC 1.7.1.6)
- 2 NADP + Aniline + p-Amino-N,N-dimethylaniline <=> 2 NADPH + 2 H+ + Methyl yellow (rxn14023, EC 1.7.1.6)